Reaction: 2 pyridoxal (MNXM311) + 2 NH4(+) (MNXM729302) + O2 (MNXM735438) + 4 H2O (WATER) = 2 pyridoxamine (MNXM548) + 4 H2O2 (MNXM732620)
Mass and charge balanced.
Compounds:
- pyridoxal (MNXM311; chebi:17310), C8H9NO3, charge 0, SMILES CC1=C(O)C(C=O)=C(CO)C=N1
- NH4(+) (MNXM729302; chebi:28938), H4N, charge 1, SMILES [H][N+]([H])([H])[H]
- O2 (MNXM735438; chebi:15379), O2, charge 0, SMILES O=O
- H2O (WATER; mnx:WATER), H2O, charge 0, SMILES [H]O[H]
- pyridoxamine (MNXM548; chebi:57761), C8H13N2O2, charge 1, SMILES CC1=NC=C(CO)C(C[NH3+])=C1O
- H2O2 (MNXM732620; chebi:16240), H2O2, charge 0, SMILES [H]OO[H]

The same reaction in each source database:
- BiGG: 2 Hydrogen peroxide + Pyridoxamine = 2 H2O H2O + Ammonium + 0.5 O2 O2 + Pyridoxal
- ModelSEED: 2 H2O + 0.5 O2 + NH3 + Pyridoxal = 2 H2O2 + PM

Names: Pyridoxal oxidase; pyridoxal oxidase; PYDXO; pyridoxal 5'-phosphate synthase
EC numbers: 1.4.3.5 (pyridoxal 5'-phosphate synthase)
Source identifiers: BiGG PYDXO, ModelSEED rxn09566
MetaNetX MNXR103365
